(14R,15R)-dihydroxy-(5Z,8Z,11Z)-eicosatrienoate (cpd37777) in ModelSEED biochemistry

formula C20H33O4, charge -1; SMILES CCCCC[C@@H](O)[C@H](O)C/C=C\C/C=C\C/C=C\CCCC(=O)[O-]; InChIKey SYAWGTIVOGUZMM-JHIAIUNDSA-M

Synonyms: (14R,15R)-DHET(1-); (14R,15R)-dihydroxy-(5Z,8Z,11Z)-icosatrienoate; (5Z,8Z,11Z,14R,15R)-14,15-dihydroxyicosa-5,8,11-trienoate

ChEBI 138003

Formed in:
- H2O + (14R,15S)-epoxy-(5Z,8Z,11Z)-eicosatrienoate <=> (14R,15R)-dihydroxy-(5Z,8Z,11Z)-eicosatrienoate (rxn53610)
- H2O + (14S,15R)-epoxy-(5Z,8Z,11Z)-eicosatrienoate <=> (14R,15R)-dihydroxy-(5Z,8Z,11Z)-eicosatrienoate (rxn53614)